API5P1 (Homo sapiens): relations recorded in Comparative Toxicogenomics Database

API5P1 is affected by cyclosporin A [PMID 22147139].